ADAM19 (ADAM metallopeptidase domain 19)
Signalling relations curated in SPIKE. Organism: Homo sapiens.

Interacts with: ABI2 (Y2H) [PMID 12463424]; COPB1 (IP) [PMID 16713569]; ESF1 (Y2H) [PMID 12463424]; UBC (Y2H) [PMID 12463424]